Pathway figure: Long non-coding RNAs (lncRNAs) related signaling pathways in cervical cancer
Paper: Unraveling the mechanisms of LncRNAs in cervical cancer: a comprehensive review. Lusheng Liu, et al. Cell Death Discov. 2026;12(NA). PMC12848054, F2
Possible Homo sapiens genes, matched automatically to the figure's text: NKILA, CCL2, HNRNPL

Caption: aHippo Signaling Pathway: Pathway activity is initiated by upstream membrane proteins such as FAT1-4. Signals are transduced through adapter proteins like FRMD6, Merlin, and KIBRA, activating a kinase cascade consisting of MST1/2 with SAV1, and LATS1/2 with MOB1. Activated LATS1/2 phosphorylates the downstream effectors YAP/TAZ, leading to their cytoplasmic retention by 14-3-3 proteins and subsequent degradation. When the pathway is inactive, dephosphorylated YAP/TAZ translocate into the nucleus, bind to the TEAD transcription factors, and initiate the expression of pro-oncogenic genes. As indicated, lncRNA SNHG3 regulates key components of this pathway by sequestering miR-630. b Wnt/β-Catenin Signaling Pathway: In the absence of Wnt signaling, cytoplasmic β-catenin is bound by the “destruction complex” comprising APC, Axin, GSK-3β, and CK1α, leading to its phosphorylation and ubiquitin-mediated degradation. Upon Wnt activation, signaling through Disheveled (Dsh) inhibits the destruction complex, allowing stabilized β-catenin to accumulate in the nucleus. Nuclear β-catenin binds to TCF/LEF transcription factors to drive target gene transcription. Multiple lncRNAs regulate this process: for instance, HNRNPU-AS1 influences pathway components by sponging miR-485-3p; the SPINT1-AS1/miR-214 axis, the CDKN2B-AS1/miR-665 axis, and the DANCR/miR-665 axis have all been shown to regulate β-catenin stability and/or nuclear translocation. UCK2 is also implicated as a target in this context. c TGF-β Signaling Pathway: Binding of TGF-β ligands to their receptors leads to the phosphorylation of receptor-regulated SMADs (R-SMADs: SMAD2/3). Phosphorylated R-SMADs then form a complex with the common mediator SMAD4 (Co-SMAD), which translocates to the nucleus to regulate gene expression. The inhibitory SMAD7 provides negative feedback. The lncRNA DANCR, via its interaction with miR-665, is involved in modulating this pathway, potentially affecting elements such as SARA. In summary, these lncRNAs function as critical molecular “sponges” through the ceRNA mechanism, exerting precise control over the activity of the aforementioned oncogenic signaling pathways and significantly influencing cervical cancer progression. APC Adenomatous Polyposis Coli, Axin Axis Inhibition Protein, CKIα Casein Kinase I alpha, FAT1-4 Fatty Acid Transport Protein 1-4, FRMD6 FERM Domain Containing 6, GSK-3β Glycogen Synthase Kinase-3 beta, LATS1/2 Large Tumor Suppressor Kinase 1/2, LRP Low-Density Lipoprotein Receptor-Related Protein, MST1/2 Macrophage Stimulating 1/2, MOB1 Mps One Binder Kinase Activator 1, SARA SMAD Anchor for Receptor Activation, SAV1 Salvador Family WW Domain Containing Protein 1, SMAD2/3 Mothers Against Decapentaplegic Homolog 2/3, SMAD4 Mothers Against Decapentaplegic Homolog 4, SMAD7 Mothers Against Decapentaplegic Homolog 7.TCF/LEF, T-cell Factor/Lymphoid Enhancer Factor, TEAD Transcriptional Enhanced Associate Domain, TGF-β Transforming Growth Factor-beta
